Propylthiouracil
Sus scrofa, Comparative Toxicogenomics Database, MeSH D011441

Propylthiouracil results in decreased activity of protein:
- TPO (PMID 23959146)
